Organism: Listeria welshimeri serovar 6b (strain ATCC 35897 / DSM 20650 / CCUG 15529 / CIP 8149 / NCTC 11857 / SLCC 5334 / V8)

Member: Glycerol-3-phosphate dehydrogenase [NAD(P)+], gene gpsA (lwe1962), UniProt A0AK48, EC 1.1.1.94
  dihydroxyacetone phosphate + NADH + H(+) => sn-glycerol 3-phosphate + NAD(+) [RHEA:11092]
  dihydroxyacetone phosphate + NADPH + H(+) => sn-glycerol 3-phosphate + NADP(+) [RHEA:11096]
  Location: Cytoplasm
  Function: Catalyzes the reduction of the glycolytic intermediate dihydroxyacetone phosphate (DHAP) to sn-glycerol 3-phosphate (G3P), the key precursor for phospholipid synthesis.
  Evidence for the pathway: by sequence model
Member: Heptaprenylglyceryl phosphate synthase, gene pcrB (lwe1777), UniProt A0AJL3, EC 2.5.1.n9
  sn-glycerol 1-phosphate + all-trans-heptaprenyl diphosphate = 3-heptaprenyl-sn-glycero-1-phosphate + diphosphate [RHEA:33495]
  Cofactors: Mg(2+)
  Evidence for the pathway: by sequence model

Pathway: glycerophospholipid metabolism (membrane lipid metabolism) in Listeria welshimeri serovar 6b (strain ATCC 35897 / DSM 20650 / CCUG 15529 / CIP 8149 / NCTC 11857 / SLCC 5334 / V8).
